UBA5 (ubiquitin-like modifier activating enzyme 5)
Signalling relations curated in SPIKE. Organism: Homo sapiens.

Interacts with: SH3GLB2 (IP) [PMID 20562859]; APEH (IP) [PMID 16189514]; MST1 (Y2H) [PMID 16189514]; GABARAPL2 (IP) [PMID 16189514, 20562859]